N-Hydroxyl-tryptamine (cpd17394) in ModelSEED biochemistry

formula C10H12N2O, charge 0; SMILES ONCCc1c[nH]c2ccccc12; InChIKey SNIXRMIHFOIVBB-UHFFFAOYSA-N

KEGG C17203; MetaCyc N-HYDROXYL-TRYPTAMINE

Formed in:
- NADPH + O2 + Tryptamine => H2O + NADP + N-Hydroxyl-tryptamine (rxn14082, EC 1.14.13.-)
Consumed in:
- N-Hydroxyl-tryptamine <=> 2 H+ + 3-Indoleacetaldoxime (rxn14001, EC 2.5.1.-)
- N-Hydroxyl-tryptamine + Acceptor <=> 3-Indoleacetaldoxime + Donor-H2 (rxn43544)